Compound: GW 7647
KEGG compound C15622

Properties
* Formula: C29H46N2O3S
* Exact mass: 502.3229
* Mol weight: 502.7521

Cross-references
* CAS: 265129-71-3
* PubChem: 17396612
* ChEBI: 70778
* ChEMBL: CHEMBL21241
* PDB-CCD: 2VN[PDBj]
* NIKKAJI: J1.537.419E
